F-actin-capping protein subunit alpha
KEGG ortholog K10364
Symbol: CAPZA

Pathways
  Endocytosis (map04144)
  Motor proteins (map04814)
  Cytoskeleton in muscle cells (map04820)

Functional classification
  KEGG Orthology (KO) > Brite Hierarchies > Protein families: genetic information processing > Membrane trafficking
  KEGG Orthology (KO) > Brite Hierarchies > Protein families: signaling and cellular processes > Cytoskeleton proteins
  KEGG Orthology (KO) > Brite Hierarchies > Protein families: signaling and cellular processes > Exosome
  Membrane trafficking > Protein recycling > Others > WASH complex
  Cytoskeleton proteins > Eukaryotic cytoskeleton proteins > Actin filaments / Microfilaments > Actin-binding proteins > Capping proteins
  Exosome > Exosomal proteins > Exosomal proteins of haemopoietic cells  (B-cell, T-cell, DC-cell, reticulocyte, and mast cell)

Genes in model organisms
  Homo sapiens (human): CAPZA1, CAPZA2, CAPZA3
  Mus musculus (house mouse): Capza1, Capza2, Capza3
  Drosophila melanogaster (fruit fly): cpa
  Caenorhabditis elegans (nematode): cap-1
  Saccharomyces cerevisiae (budding yeast): CAP1
  Arabidopsis thaliana (thale cress): CPA
  Rattus norvegicus (rat): Capza3, Capza2, Capza1
  Danio rerio (zebrafish): capza1a, capza1b
  Schizosaccharomyces pombe (fission yeast): acp1
  Oryza sativa japonica (Japanese rice): 4343018

References
  Kovar DR et al. Profilin-mediated competition between capping protein and formin Cdc12p during cytokinesis in fission yeast. Mol Biol Cell 16:2313-24 (2005) doi:10.1091/mbc.E04-09-0781
